2-amino-3-(2-amino-2-carboxyethylsulfanyl-mercuricsulfanyl)-propionic acid
Homo sapiens, Comparative Toxicogenomics Database, MeSH C494607

Interactions in context:
- Adipates inhibits the reaction [SLC22A6 protein results in increased transport of 2-amino-3-(2-amino-2-carboxyethylsulfanyl-mercuricsulfanyl)-propionic acid] (PMID 15200431)
- adipic acid inhibits the reaction [SLC22A6 protein results in increased transport of 2-amino-3-(2-amino-2-carboxyethylsulfanyl-mercuricsulfanyl)-propionic acid analog] (PMID 15284288)
- Glutarates inhibits the reaction [SLC22A6 protein results in increased transport of 2-amino-3-(2-amino-2-carboxyethylsulfanyl-mercuricsulfanyl)-propionic acid] (PMID 15200431)
- glutaric acid inhibits the reaction [SLC22A6 protein results in increased transport of 2-amino-3-(2-amino-2-carboxyethylsulfanyl-mercuricsulfanyl)-propionic acid analog] (PMID 15284288)
- p-Aminohippuric Acid inhibits the reaction [SLC22A6 protein results in increased transport of 2-amino-3-(2-amino-2-carboxyethylsulfanyl-mercuricsulfanyl)-propionic acid] (PMID 15200431)
- p-Aminohippuric Acid inhibits the reaction [SLC22A6 protein results in increased transport of 2-amino-3-(2-amino-2-carboxyethylsulfanyl-mercuricsulfanyl)-propionic acid analog] (PMID 15284288)
- SLC22A6 protein results in increased transport of 2-amino-3-(2-amino-2-carboxyethylsulfanyl-mercuricsulfanyl)-propionic acid (PMID 15200431)
- SLC22A6 protein results in increased transport of 2-amino-3-(2-amino-2-carboxyethylsulfanyl-mercuricsulfanyl)-propionic acid analog (PMID 15284288)
- [SLC3A1 protein co-treated with SLC7A9 protein] results in increased uptake of 2-amino-3-(2-amino-2-carboxyethylsulfanyl-mercuricsulfanyl)-propionic acid (PMID 14978168)
